(Gal)1 (GlcNAc)3 (LFuc)1 (Man)3
KEGG glycan G00664

[Properties]
* Mass: 1422.3
* Composition: (Gal)1 (GlcNAc)3 (LFuc)1 (Man)3

[Cross-references]
* CCSD
* :
* 1553
* 6686
* 6688
* 6689
* 6690
* 9160
* 18514
* 19101
* 25683
* 32282
* 36308
* 45038
* 49240
* GlyTouCan:
* G39893KL
* JCGGDB:
* JCGG-STR008214
